Developments in Genetics: Better Management of Ovarian Cancer Patients
Developments in Genetics: Better Management of Ovarian Cancer Patients. Ovidiu-Virgil Maioru, et al. Int J Mol Sci. 2023 Nov;24(21). PMC10647767, F6

MET/HGF signaling pathway

Text mining of the figure suggests these Homo sapiens genes: HGF, STAT3, MTOR
